Relations of Homo sapiens AURKB in PhosphoSitePlus, through Pathway Commons

AURKB changes the state of NPM1 [PMID 15082766, 16565220, 16912078, 17215513, 17287340, 17446864 and 61 more]; TP53 [PMID 15469940, 20847049, 20851891, 20959462, 22611192, 23201157 and 3 more].
AURKB controls phosphorylation of AHNAK [PMID 20736484, 21406692, 22267324, 22424773, 22617229, 23186163 and 6 more]; ARHGAP21 [PMID 22267324, 24719451]; ARHGAP23 [PMID 22267324, 24719451]; ATM [PMID 22099307]; ATXN10 [PMID 19690332, 20068231, 21712546, 21983960, 22115753, 23749302 and 7 more]; BIRC5 [PMID 11069302, 11149963, 11861764, 12517802, 12529428, 14610074 and 18 more]; CAVIN1 [PMID 18212344, 18220336, 18669648, 19276368, 19651622, 19691289 and 17 more]; CBX5 [PMID 17287340, 17924679, 18212344, 18669648, 18691976, 19276368 and 22 more]; CCDC86 [PMID 20068231, 21712546, 21857030, 22267324, 22617229, 23749302 and 3 more]; CDCA2 [PMID 21406692, 21712546, 21983960, 22617229, 23186163, 23312004 and 6 more]; CDCA5 [PMID 16964243, 17081983, 18220336, 18669648, 19276368, 19690332 and 21 more]; CDCA8 [PMID 15249581, 16565220, 17241471, 17287340, 17483322, 18212344 and 43 more]; CDT1 [PMID 30154187]; CENPA [PMID 11171370, 11756469, 14667408, 16916643, 17276342, 18243099 and 12 more]; CHMP4C [PMID 20736484, 22422861, 22724069, 23312004, 25159151, 27251275 and 2 more]; CKAP2 [PMID 19369249, 20458174, 22267324, 23312004]; COBLL1 [PMID 22267324, 22617229, 23312004, 24719451, 25159151, 27251275]; DDA1 [PMID 18669648, 20068231, 20166139, 21712546, 21983960, 22267324 and 10 more]; DDX3X [PMID 17924679, 18212344, 18669648, 18691976, 19276368, 19413330 and 30 more]; DDX3Y [PMID 18669648, 18691976, 19276368, 19413330, 19415658, 19691289 and 20 more]; DDX52 [PMID 20686112, 20815410, 20860994, 21406692, 21857030, 21983960 and 5 more]; DEK [PMID 21282377, 22267324, 25159151]; DES [PMID 12686604, 23312004, 24275569, 24670416]; DSN1 [PMID 18640974, 20068231, 20471944, 20860994, 21712546, 21844210 and 17 more]; GBF1 [PMID 18669648, 20068231, 20815410, 21406692, 21712546, 22115753 and 11 more].
AURKB controls phosphorylation of GFAP [PMID 8647894, 9099667, 11918673, 12177195, 12686604, 19170683 and 4 more]; H2BC10 [PMID 21253578, 22267324, 22617229, 24719451, 25884760, 27251275]; H2BC11 [PMID 21253578, 22267324, 22617229, 24719451, 25884760, 27251275]; H2BC12 [PMID 21253578, 22267324, 22617229, 24719451, 25884760, 27251275]; H2BC14 [PMID 21253578, 22267324, 22617229, 24719451, 25884760, 27251275]; H2BC15 [PMID 21253578, 22267324, 22617229, 24719451, 25884760, 27251275]; H2BC17 [PMID 21253578, 22267324, 22617229, 24719451, 25884760, 27251275]; H2BC18 [PMID 21253578, 22267324, 22617229, 24719451, 25884760, 27251275]; H2BC19P [PMID 22267324, 22617229, 24719451, 25884760, 27251275]; H2BC20P [PMID 22267324, 22617229, 24719451, 25884760, 27251275]; H2BC21 [PMID 21253578, 22267324, 22617229, 24719451, 25884760, 27251275]; H2BC3 [PMID 21253578, 22267324, 22617229, 24719451, 25884760, 27251275]; H2BC4 [PMID 21253578, 22267324, 22617229, 24719451, 25884760, 27251275]; H2BC5 [PMID 21253578, 22267324, 22617229, 24719451, 25884760, 27251275]; H2BC6 [PMID 21253578, 22267324, 22617229, 24719451, 25884760, 27251275]; H2BC7 [PMID 21253578, 22267324, 22617229, 24719451, 25884760, 27251275]; H2BC8 [PMID 21253578, 22267324, 22617229, 24719451, 25884760, 27251275]; H2BC9 [PMID 21253578, 22267324, 22617229, 24719451, 25884760, 27251275]; H3-3A [PMID 10464286, 11350965, 11856369, 12082625, 12789343, 12805238 and 21 more]; H3-3B [PMID 10464286, 11350965, 11856369, 12082625, 12789343, 12805238 and 21 more]; H3C1 [PMID 6281254, 10856237, 10911985, 10949293, 11314006, 11441012 and 191 more]; H3C10 [PMID 6281254, 10856237, 10911985, 10949293, 11314006, 11441012 and 191 more]; H3C11 [PMID 6281254, 10856237, 10911985, 10949293, 11314006, 11441012 and 191 more]; H3C12 [PMID 6281254, 10856237, 10911985, 10949293, 11314006, 11441012 and 191 more]; H3C2 [PMID 6281254, 10856237, 10911985, 10949293, 11314006, 11441012 and 191 more].
AURKB controls phosphorylation of H3C3 [PMID 6281254, 10856237, 10911985, 10949293, 11314006, 11441012 and 191 more]; H3C4 [PMID 6281254, 10856237, 10911985, 10949293, 11314006, 11441012 and 191 more]; H3C6 [PMID 6281254, 10856237, 10911985, 10949293, 11314006, 11441012 and 191 more]; H3C7 [PMID 6281254, 10856237, 10911985, 10949293, 11314006, 11441012 and 191 more]; H3C8 [PMID 6281254, 10856237, 10911985, 10949293, 11314006, 11441012 and 191 more]; HASPIN [PMID 18669648, 20860994, 21658950, 21712546, 21983960, 25159151 and 1 more]; HDAC5 [PMID 20068231, 20363803, 21081666, 21712546, 21857030, 22865920 and 5 more]; HMGN2 [PMID 10739259, 18669648, 19651622, 20068231, 20363803, 20393185 and 11 more]; HMGN5 [PMID 18212344, 18669648, 19276368, 21712546, 21857030, 22267324 and 6 more]; HNRNPU [PMID 17287340, 20068231, 21406692, 21712546, 21857030, 22617229 and 6 more]; HSP90AB1 [PMID 2492519, 15302935, 15581363, 15822905, 16094384, 16565220 and 77 more]; INCENP [PMID 12925766, 16565220, 18220336, 18669648, 18691976, 18767990 and 43 more]; KIF20A [PMID 21712546, 23186163, 23312004, 23749302, 24656812, 27939310]; KIF23 [PMID 12689593, 15796717, 15854913, 16461284, 18220336, 18452278 and 18 more]; KIF2C [PMID 14960279, 15064354, 19632184, 20860994, 21712546, 22067460 and 9 more]; KIF4A [PMID 16565220, 16964243, 18212344, 18452278, 18669648, 19276368 and 40 more]; KNL1 [PMID 16565220, 18212344, 18669648, 19276368, 19691289, 20471944 and 22 more]; KRT8 [PMID 20860994, 22267324]; LMO7 [PMID 18212344, 19691289, 20164059, 21406692, 21983960, 22251793 and 9 more]; MAPRE3 [PMID 19696028, 21712546, 23186163, 23712260, 24719451, 27251275 and 1 more]; MCL1 [PMID 32322059]; MIS18A [PMID 20068231, 21406692, 21983960, 22496350, 22617229, 23186163 and 3 more]; MISP [PMID 18212344, 20860994, 21712546, 22267324, 23186163, 23312004 and 4 more]; MKI67 [PMID 16565220, 17287340, 18212344, 18669648, 19691289, 20068231 and 23 more]; MPHOSPH10 [PMID 22267324].
AURKB controls phosphorylation of MYBBP1A [PMID 18669648, 20177074, 20860994, 21712546, 21857030, 21983960 and 8 more]; MYH10 [PMID 34343568]; MYL12B [PMID 10233893, 10579722, 11278951, 11384979, 11781833, 12185584 and 74 more]; NAGK [PMID 18234856, 18669648, 19664994, 19690332, 19764811, 20058876 and 28 more]; NDC80 [PMID 16565220, 17129782, 17129783, 19664994, 19691289, 20068231 and 29 more]; NELFE [PMID 18212344, 18220336, 18669648, 19276368, 19351860, 19651622 and 18 more]; NFKBIA [PMID 7479976, 7739562, 7796813, 7878466, 8550590, 8649784 and 109 more]; NINL [PMID 20864540, 20890132, 27251275]; NPM1 [PMID 15082766, 16565220, 16912078, 17287340, 17446864, 18220336 and 60 more]; NSUN2 [PMID 17215513, 25233213]; NUDC [PMID 27074040]; NUMA1 [PMID 16964243, 18212344, 18220336, 18234856, 18669648, 19276368 and 36 more]; NUSAP1 [PMID 18212344, 18220336, 18669648, 19276368, 20068230, 20068231 and 9 more]; PARD3 [PMID 19812038, 22251793, 23186163, 23312004, 23911959, 27281782]; PKM [PMID 17287340, 21712546, 23911959, 25412762, 27281782, 36198360]; PLEC [PMID 19691289, 20736484, 20860994, 21406692, 22267324, 22424773 and 6 more]; PLEKHG6 [PMID 22617229, 23312004, 24482237, 24719451, 25336641, 27251275]; PLK1 [PMID 10980711, 11854496, 12207013, 15611664, 15713655, 18477460 and 72 more]; PPHLN1 [PMID 17287340, 18212344, 18220336, 19276368, 20068231, 21712546 and 13 more]; PRKDC [PMID 19369195, 21712546, 21983960, 22267324, 23186163, 23312004 and 2 more]; PRRC2C [PMID 20860994, 22267324, 22617229, 23749302]; RACGAP1 [PMID 12689593, 15796717, 15854913, 19555392, 20736484, 22251793 and 4 more]; RASSF1 [PMID 17563743, 18071316, 18514071, 19276349, 20655196, 21468893 and 1 more]; RB1 [PMID 9003781, 9315635, 10962560, 11306463, 11439341, 11641415 and 79 more]; RBM14 [PMID 17924679, 18212344, 18220336, 18669648, 19276368, 19367720 and 36 more].
AURKB controls phosphorylation of RBM3 [PMID 18669648, 19276368, 20068231, 21659604, 21712546, 21857030 and 12 more]; RBMX [PMID 18220336, 18669648, 19276368, 19664995, 20068231, 20164059 and 16 more]; RBMXL1 [PMID 18669648, 19664995, 20068231, 20164059, 21406692, 21983960 and 14 more]; RIF1 [PMID 18669648, 20068231, 20686112, 21712546, 21851590, 21983960 and 15 more]; RPA1 [PMID 18669648, 20068231, 21406692, 21712546, 21857030, 22617229 and 10 more]; RPL21 [PMID 20097925, 20860994, 21406692, 22267324, 23186163, 23312004 and 2 more]; RPL8 [PMID 22267324, 25159151]; RPRD1B [PMID 30518842]; RPS10 [PMID 22267324, 23186163, 23628362, 24719451]; RSL1D1 [PMID 22267324]; RUNX3 [PMID 21712546, 22115753, 23312004, 23749302, 24670416, 24719451 and 2 more]; SEPTIN1 [PMID 16179162, 19690332, 20058876, 20164059, 20562096, 22499768 and 4 more]; SH2D4A [PMID 18212344, 19276368, 20068231, 21712546, 21857030, 22267324 and 8 more]; SHCBP1 [PMID 18669648, 19690332, 20068231, 22067460, 22617229, 23704356 and 3 more]; SSH3 [PMID 18212344, 18669648, 20044836, 20068231, 20071362, 20166139 and 20 more]; SSU72 [PMID 21659604, 24149858, 25159151, 32645325]; SUPT16H [PMID 22267324]; TP53 [PMID 15469940, 20847049, 20851891, 20959462, 22611192, 23201157 and 3 more]; TP53BP1 [PMID 18669648, 23186163, 23911959, 25159151, 28415769]; USP13 [PMID 19690332, 24719451, 24782546, 32772043]; UTP3 [PMID 20860994, 21712546, 22267324, 23186163, 23312004, 23749302 and 2 more]; VIM [PMID 11895474, 12458200, 12553669, 14722118, 14762106, 15676024 and 34 more]; WWC1 [PMID 21878642, 22784093, 22904328]; YY1 [PMID 17287340, 23226345, 23749302, 25159151]; ZFYVE19 [PMID 24814515].
AURKB controls phosphorylation of ZWINT [PMID 21775627].
AURKB has its phosphorylation controlled by AKT1 [PMID 21712546, 34301793]; CDC7 [PMID 18220336, 18691976, 20097925, 21712546, 22322096, 31819079 and 1 more]; CHEK1 [PMID 22024163, 24344188, 24798733, 29362225, 33355621]; CHEK2 [PMID 22024163, 24344188, 24798733, 29362225, 33355621]; PLK1 [PMID 18220336, 18691976, 20097925, 21712546, 22322096, 31819079 and 1 more]; PRKCE [PMID 18691976, 22067460, 23186163, 23749302, 24719451, 27251275 and 2 more]; STK4 [PMID 14722118, 16565220, 16916643, 18032922, 18220336, 18243099 and 38 more].